[Pyr1]apelin-13 + H2O = [Pyr1]apelin-12 + L-phenylalanine
Rhea reaction RHEA:63604

Participants:
- [Pyr1]apelin-13 [[Pyr1]apelin-13(2+)]: CHEBI:147415; formula C69H110N22O16S, charge 2; SMILES CSCC[C@H](NC(=O)[C@@H]1CCCN1C(=O)CNC(=O)[C@H](CCCC[NH3+])NC(=O)[C@H](Cc1cnc[nH]1)NC(=O)[C@H](CO)NC(=O)[C@H](CC(C)C)NC(=O)[C@H](CCCNC(N)=[NH2+])NC(=O)[C@@H]1CCCN1C(=O)[C@H](CCCNC(N)=[NH2+])NC(=O)[C@@H]1CCC(=O)N1)C(=O)N1CCC[C@H]1C(=O)N[C@@H](Cc1ccccc1)C(=O)[O-]
- H2O [water]: CHEBI:15377; formula H2O, charge 0; SMILES O
- [Pyr1]apelin-12 [[Pyr1]apelin-12(2+)]: CHEBI:147416; formula C60H101N21O15S, charge 2; SMILES CSCC[C@H](NC(=O)[C@@H]1CCCN1C(=O)CNC(=O)[C@H](CCCC[NH3+])NC(=O)[C@H](Cc1cnc[nH]1)NC(=O)[C@H](CO)NC(=O)[C@H](CC(C)C)NC(=O)[C@H](CCCNC(N)=[NH2+])NC(=O)[C@@H]1CCCN1C(=O)[C@H](CCCNC(N)=[NH2+])NC(=O)[C@@H]1CCC(=O)N1)C(=O)N1CCC[C@H]1C(=O)[O-]
- L-phenylalanine [L-phenylalanine zwitterion]: CHEBI:58095; formula C9H11NO2, charge 0; SMILES [NH3+][C@@H](Cc1ccccc1)C(=O)[O-]
Reaction SMILES (left to right): CSCC[C@H](NC(=O)[C@@H]1CCCN1C(=O)CNC(=O)[C@H](CCCC[NH3+])NC(=O)[C@H](CC1=CN=CN1)NC(=O)[C@H](CO)NC(=O)[C@H](CC(C)C)NC(=O)[C@H](CCCNC(N)=[NH2+])NC(=O)[C@@H]1CCCN1C(=O)[C@H](CCCNC(N)=[NH2+])NC(=O)[C@@H]1CCC(=O)N1)C(=O)N1CCC[C@H]1C(=O)N[C@@H](CC1=CC=CC=C1)C(=O)[O-].[H]O[H]>>CSCC[C@H](NC(=O)[C@@H]1CCCN1C(=O)CNC(=O)[C@H](CCCC[NH3+])NC(=O)[C@H](CC1=CN=CN1)NC(=O)[C@H](CO)NC(=O)[C@H](CC(C)C)NC(=O)[C@H](CCCNC(N)=[NH2+])NC(=O)[C@@H]1CCCN1C(=O)[C@H](CCCNC(N)=[NH2+])NC(=O)[C@@H]1CCC(=O)N1)C(=O)N1CCC[C@H]1C(=O)[O-].[NH3+][C@@H](CC1=CC=CC=C1)C(=O)[O-]
Status: approved, chemically balanced.

Enzymes curated in Swiss-Prot (6 proteins, 6 organisms):
- Homo sapiens (Human): ACE2, Angiotensin-converting enzyme 2 (Q9BYF1; physiological direction left-to-right; experimental; PMID:27217402, PMID:28293165)
- Bos taurus (Bovine): ACE2, Angiotensin-converting enzyme 2 (Q58DD0; physiological direction left-to-right; by similarity)
- Felis catus (Cat) (Felis silvestris catus): ACE2, Angiotensin-converting enzyme 2 (Q56H28; physiological direction left-to-right; by similarity)
- Mus musculus (Mouse): Ace2, Angiotensin-converting enzyme 2 (Q8R0I0; physiological direction left-to-right; by similarity)
- Pongo abelii (Sumatran orangutan) (Pongo pygmaeus abelii): ACE2, Angiotensin-converting enzyme 2 (Q5RFN1; physiological direction left-to-right; by similarity)
- Rattus norvegicus (Rat): Ace2, Angiotensin-converting enzyme 2 (Q5EGZ1; physiological direction left-to-right; by similarity)

Literature: PMID:27217402, PMID:28293165
